Klra4
Organism: Mus musculus
Protein name: Killer cell lectin-like receptor 4

Receptors in cell-cell communication lists:
- H2-K1|H2-D1|H2-Q4|H2-Q7|H2-Q10: listed by Baccin 2020; membrane ligand; curators' verdict: correct; KEGG map 04650